Possible Homo sapiens genes, matched automatically to the figure's text: WG, APC, CTNNB1

Paper: PMC125566
Pathway figure: Negative regulation of the Wnt–Beta-catenin pathway by the transcriptional repressor HBP1
